A KEGG ortholog group

## Functional classification
  KEGG Orthology (KO) > Not Included in Pathway or Brite > Unclassified: genetic information processing > Transcription

The ortholog described above: formate hydrogenlyase regulatory protein HycA
KEGG ortholog K15833
Symbol: hycA

## Genes in model organisms
  Escherichia coli K-12 MG1655: hycA

## References
  Sauter M et al. Mutational analysis of the operon (hyc) determining hydrogenase 3 formation in Escherichia coli. Mol Microbiol 6:1523-32 (1992) PMID:1625581
